Pathway figure: COVID‐19: immunopathology, pathophysiological mechanisms, and treatment options
Paper: COVID‐19: immunopathology, pathophysiological mechanisms, and treatment options. Larissa E van Eijk, et al. J Pathol. 2021 Jul;254(4):307-331. PMC8013908, F1
Possible Homo sapiens genes, matched automatically to the figure's text: CTSL, TLR7, MYD88, IRAK4, TRAF6, TRAF3, IRF7, TMPRSS2, ACE2, FURIN, TLR3, TBK1, IRF3, NRP1, TLR4, IRAK1, HDAC2, IL1B

Caption: SARS‐CoV‐2 entry and immune activation. SARS‐CoV‐2 needs to bind to ACE2 to enter the cell, either by TMPRSS2‐dependent direct fusion of the viral envelope to the cell membrane or by TMPRSS2‐enhanced endocytosis. Furin and NRP1 can also facilitate viral entry. Viral escape by fusion to the endosomal membrane is CTSL‐dependent, as is activation of TLR7, which is essential in the recognition of single‐stranded RNA viruses and induction of type I IFN via IRF7. Activation of RAS by viral infection, via Ang II and AT1R, induces the TLR4/MyD88/NFκB pathway to increase pro‐inflammatory cytokines IL‐1β, IL‐6, IL‐8, and TNF‐α. After DJ‐1‐induced endocytosis of TLR4, type I IFN, antiviral kinases, and the anti‐inflammatory cytokine IL‐10 are activated. Nsp3 and ‐6 of SARS‐CoV‐2 inhibit IFN activation via the IRF3 pathway. Nsp5 blocks HDAC2, preventing it from decreasing IL‐8, a pro‐inflammatory cytokine with a role in NET formation. MAS is stimulated by the pro‐inflammatory TLR4/MyD88‐dependent pathway and inhibited by the anti‐inflammatory cytokine IL‐10. ACE2, angiotensin‐converting enzyme 2; Ang II, angiotensin II; AT1R, angiotensin II type 1 receptor; CTSL, cathepsin L; HDAC2, histone deacetylase 2; IL, interleukin‐1β/6/8/10; IRAK1/4, interleukin 1 receptor associated kinase 1/4; IRF3/7, interferon regulatory factor 3/7; MAS, macrophage activation syndrome; MyD88, myeloid differentiation primary response 88; NET, neutrophil extracellular trap; NFκB, nuclear factor kappa B; NRP1, neuropilin 1; Nsp3/5/6, nonstructural protein 3/5/6; ORF3b/6, open reading frame 3b/6; P, phosphate; PKR, double‐stranded (ds)RNA‐dependent protein kinase; RAS, renin–angiotensin system; RdRp, RNA‐dependent RNA polymerase; TBK1, TANK binding kinase 1; TLR, toll‐like receptor 3/4/7; TMPRSS2, transmembrane serine protease 2; TNFα, tumour necrosis factor α; TRAF6, tumour necrosis factor receptor‐associated factor 6; TRAM, TRIF‐related adaptor molecule; TRIF, Toll‐IL‐1 receptor domain‐containing adaptor inducing IFN‐β; type I IFN, type I interferon.
